Enzyme: homogentisate geranylgeranyltransferase
EC 2.5.1.116
Class: Transferases > Transferring alkyl or aryl groups, other than methyl groups > Transferring alkyl or aryl groups, other than methyl groups (only sub-subclass identified to date)
Systematic name: geranylgeranyl-diphosphate:homogentisate geranylgeranyltransferase
Also called: HGGT; slr1736 (gene name)

[Reaction]
- geranylgeranyl diphosphate + homogentisate = diphosphate + 6-geranylgeranyl-2-methylbenzene-1,4-diol + CO2

[Reactions in KEGG]
- Geranylgeranyl diphosphate + Homogentisate <=> Diphosphate + 6-Geranylgeranyl-2-methylbenzene-1,4-diol + CO2 (R10708)

[Substrates]
- geranylgeranyl diphosphate; homogentisate

[Products]
- diphosphate; 6-geranylgeranyl-2-methylbenzene-1,4-diol; CO2

[Pathways]
- Ubiquinone and other terpenoid-quinone biosynthesis (map00130)
- Metabolic pathways (map01100)
- Biosynthesis of secondary metabolites (map01110)

[Comment]
- Requires Mg2+ for activity. Involved in the biosynthesis of the vitamin E, tocotrienols. While the enzyme from the bacterium Synechocystis PCC 6803 has higher activity with phytyl diphosphate (EC 2.5.1.115, homogentisate phytyltransferase), the enzymes from barley, rice and wheat have only a low activity with that substrate [2].

[Orthologs]
- homogentisate phytyltransferase / homogentisate geranylgeranyltransferase (HPT, HGGT, K09833): Arabidopsis HPT1

[History]
- EC 2.5.1.116 created 2014

[References]
- Collakova E and DellaPenna D. Isolation and functional analysis of homogentisate phytyltransferase from Synechocystis sp. PCC 6803 and Arabidopsis. Plant Physiol 127:1113-24 (2001) PMID:11706191
- Cahoon EB et al. Metabolic redesign of vitamin E biosynthesis in plants for tocotrienol production and increased antioxidant content. Nat Biotechnol 21:1082-7 (2003) PMID:12897790
- Yang W et al. Vitamin E biosynthesis: functional characterization of the monocot homogentisate  geranylgeranyl transferase. Plant J 65:206-17 (2011) PMID:21223386
